iEK1008: Riboflavin Metabolism
Organism: Mycobacterium tuberculosis H37Rv
10 reactions and 9 genes.

- 2,5-Diamino-6-(ribosylamino)-4-(3H)-pyrimidinone 5'-phosphate + H2O + H+ → 5-Amino-6-(5'-phosphoribosylamino)uracil + Ammonium in the cytosol. Diaminohydroxyphosphoribosylaminopryrimidine deaminase (25drapp) (EC 3.5.4.26), encoded by ribD [Rv2671] or ribG [Rv1409].
- 5-Amino-6-(5'-phosphoribosylamino)uracil + H+ + NADPH → 5-Amino-6-(5'-phosphoribitylamino)uracil + NADP+ in the cytosol. 5-amino-6-(5-phosphoribosylamino)uracil reductase (EC 1.1.1.193), encoded by ribD [Rv2671] or ribG [Rv1409].
- GTP + 3 H2O → 2 5 Diamino 6 hydroxy 4 5 phosphoribosylamino pyrimidine + Formate + 2 H+ + Diphosphate in the cytosol. GTP cyclohydrolase II, encoded by ribA2 [Rv1415] or ribA1 [Rv1940].
- 2 5 Diamino 6 hydroxy 4 5 phosphoribosylamino pyrimidine + H2O + H+ → 5-Amino-6-(5'-phosphoribosylamino)uracil + Ammonium in the cytosol. Diaminohydroxyphosphoribosylaminopyrimidine deaminase, encoded by ribG [Rv1409].
- 5,6-Dimethylbenzimidazole + Nicotinate D-ribonucleotide → N1-(5-Phospho-alpha-D-ribosyl)-5,6-dimethylbenzimidazole + H+ + Nicotinate in the cytosol. Nicotinate-nucleotide dimethylbenzimidazole phosphoribosyltransferase (EC 2.4.2.21), encoded by cobT [Rv2207].
- FMN + H2O → Phosphate + Riboflavin in the cytosol. Acid phosphatase (FMN) (EC 3.1.3.102, 3.1.3.2), encoded by sapM [Rv3310].
- ATP + Riboflavin → ADP + FMN + H+ in the cytosol. Riboflavin kinase (EC 2.7.1.26), encoded by ribF [Rv2786c].
- ATP + FMN + H+ → FAD + Diphosphate in the cytosol. FMN adenylyltransferase (EC 2.7.7.2), encoded by ribF [Rv2786c].
- 4-(1-D-Ribitylamino)-5-aminouracil + 3,4-dihydroxy-2-butanone 4-phosphate → 6,7-Dimethyl-8-(1-D-ribityl)lumazine + 2 H2O + Phosphate in the cytosol. Riboflavin synthase (EC 2.5.1.9, 2.5.1.78), encoded by ribH [Rv1416].
- 2 6,7-Dimethyl-8-(1-D-ribityl)lumazine → 4-(1-D-Ribitylamino)-5-aminouracil + Riboflavin in the cytosol. Riboflavin synthase (EC 2.5.1.9), encoded by ribC [Rv1412].